MNXR202677: reaction in the MetaNetX namespace

Reaction: (2S)-2-hydroxy-2-(3-methoxyphenyl)acetonitrile = 3-methoxybenzaldehyde + hydrogen cyanide
Mass and charge balanced.
Compounds:
- (2S)-2-hydroxy-2-(3-methoxyphenyl)acetonitrile (MNXM1379822; chebi:197327), C9H9NO2, charge 0, SMILES COC1=CC([C@H](O)C#N)=CC=C1
- 3-methoxybenzaldehyde (MNXM36601; chebi:136805), C8H8O2, charge 0, SMILES COC1=CC(C=O)=CC=C1
- hydrogen cyanide (MNXM727657; chebi:18407), CHN, charge 0, SMILES [H]C#N

The same reaction in each source database:
- Rhea 77515: 3-methoxybenzaldehyde + hydrogen cyanide = (2S)-2-hydroxy-2-(3-methoxyphenyl)acetonitrile
